Organism: Homo sapiens
Location: Endomembrane system; Peripheral membrane protein
General function: Involved in guanyl-nucleotide exchange factor activity
Specific function: Involved in regulation of adherens junction between cells. Functions as a guanine nucleotide exchange factor (GEF), which activates Rap1 small GTPase by exchanging bound GDP for free GTP
Domains: SH3_2 (PF07653), Ded_cyto (PF06920)

Associated metabolites:
Guanosine triphosphate; Guanosine diphosphate; Guanosine monophosphate

Gene Ontology:
Function: gtpase binding; enzyme binding; guanyl-nucleotide exchange factor activity; gtpase regulator activity; nucleoside-triphosphatase regulator activity; gtp binding; guanyl ribonucleotide binding; guanyl nucleotide binding; enzyme regulator activity; purine nucleotide binding; protein binding; nucleotide binding; binding

References:
PMID 14702039, PMID 18669648, PMID 19690332, PMID 12853948, PMID 19534553, PMID 9872452, PMID 12432077, PMID 12628187

Protein: Dedicator of cytokinesis protein 4 (gene DOCK4, UniProt Q8N1I0, HMDBP08355, locus 7q31.1)